Organism: Homo sapiens
Category: Metabolite Pathway / Drug Action

## Summary
Elvitegravir is a human immunodeficiency virus type 1 (HIV-1) integrase strand transfer inhibitor (INSTI) used for the treatment of HIV-1 infection in antiretroviral treatment-experienced adults. It is used in combination with other antiretrovirals for the treatment of HIV-1 infection.Inhibition of integrase prevents the integration of HIV-1 DNA into host genomic DNA, blocking the formation of the HIV-1 provirus and propagation of the viral infection. Elvitegravir is transported into the infected cell then transported into the nucleus via importin nuclear transporter. The viral RNA is injected into the cell then transcribed into viral DNA via reverse transcriptase. It is then transported into the nucleus where it is integrated into the host DNA. Elvitegravir inhibits HIV integrase which prevents the viral DNA from being integrated into the host DNA. This prevents viral replication and further progression of the virus. It is used in combination with reverse transcriptase inhibitors which further prevents viral replication and progression of the virus.

## Proteins
Importin subunit alpha-2 (KPNA2, P52292); Solute carrier family 22 member 6 (SLC22A6, Q4U2R8)

## Genes in the diagram
KPNB1

## Compounds and other labels in the diagram
Inhibition

## References
PMID 15729361, PMID 20040702, PMID 10649997, PMID 21044030, PMID 21505303, PMID 22321026, PMID 22789987, PMID 29126136, PMID 16188882, PMID 7754385, PMID 11735022, PMID 7615630, PMID 7627554, PMID 14702039, PMID 15644426, PMID 17502342

Pathway: Elvitegravir Action Pathway (SMP0125913)